(R)-pantothenate biosynthesis in Thermosipho africanus (strain TCF52B)

Class: Cofactor biosynthesis

Sub-pathway: (R)-pantoate from 3-methyl-2-oxobutanoate
Step 1 of 2: 3-methyl-2-oxobutanoate hydroxymethyltransferase, gene panB (THA_1647), UniProt B7IDK8, EC 2.1.2.11
  (6R)-5,10-methylene-5,6,7,8-tetrahydrofolate + 3-methyl-2-oxobutanoate + H2O = 2-dehydropantoate + (6S)-5,6,7,8-tetrahydrofolate [RHEA:11824]
  Cofactors: Mg(2+)
  Location: Cytoplasm
  Function: Catalyzes the reversible reaction in which hydroxymethyl group from 5,10-methylenetetrahydrofolate is transferred onto alpha-ketoisovalerate to form ketopantoate.
  Evidence for the pathway: by sequence model

Sub-pathway: beta-alanine from L-aspartate
Step 1 of 1: Aspartate 1-decarboxylase, gene panD (THA_577), UniProt B7IG50, EC 4.1.1.11
  L-aspartate + H(+) = beta-alanine + CO2 [RHEA:19497]
  Cofactors: pyruvate
  Location: Cytoplasm
  Evidence for the pathway: by sequence model

Sub-pathway: (R)-pantothenate from (R)-pantoate and beta-alanine
Step 1 of 1: Pantothenate synthetase, gene panC (THA_1817), UniProt B7IE21, EC 6.3.2.1
  (R)-pantoate + beta-alanine + ATP = (R)-pantothenate + AMP + diphosphate + H(+) [RHEA:10912]
  Location: Cytoplasm
  Evidence for the pathway: by sequence model
